Receptor: IL2RG
Organism: Homo sapiens
Protein name: Cytokine receptor common subunit gamma

Ligands in cell-cell communication lists:
1. IL15 (Interleukin-15): listed by Baccin 2019 (via LIANA), CellCall (via LIANA), CellTalkDB, Cellinker (via LIANA), ConnectomeDB2025, Guide to Pharmacology (via LIANA), HPMR (via LIANA), LRdb, NicheNet v1, NicheNet v2, OmniPath ligrecextra, Pavlicev 2017, Qiao 2014, Ramilowski 2015, connectomeDB2020, iTALK; secreted ligand; literature supported; stimulation; cytokine; PMID 15265897, 8568232, 10903799, 11418623, 9371812, 16189514, 78568232, 19710453, 23104097, 8178155, 8026467, 1526589
2. IL2 (Interleukin-2): listed by Baccin 2019 (via LIANA), CellCall (via LIANA), CellTalkDB, ConnectomeDB2025, Guide to Pharmacology (via LIANA), HPMR (via LIANA), LRdb, NicheNet v1, NicheNet v2, OmniPath ligrecextra, Pavlicev 2017, Qiao 2014, Ramilowski 2015, connectomeDB2020, iTALK; secreted ligand; literature supported; stimulation; cytokine; PMID 15265897, 10662798, 8049354, 16212621, 23124025, 11418623, 24829413, 19833085, 2965306, 16477002, 10849428, 10820393, 23650441, 1825141, 7521688, 9625766, 15933202, 1631559, 12095053, 8260650, 15289500, 7681595, 15563472, 23180781, 26755705, 8683106, 16799562, 22446627, 22224781, 8006584, 17371980, 8568232, 18758473, 16293754, 23331499, 26192618, 6164929, 7512720, 7829965, 10807786, 20856220, 28405498, 19528259, 21840487
3. IL4 (Interleukin-4): listed by Baccin 2019 (via LIANA), CellCall (via LIANA), CellTalkDB, ConnectomeDB2025, Guide to Pharmacology (via LIANA), HPMR (via LIANA), LRdb, NicheNet v1, NicheNet v2, OmniPath ligrecextra, Pavlicev 2017, Qiao 2014, Ramilowski 2015, connectomeDB2020, iTALK; secreted ligand; literature supported; stimulation; cytokine; PMID 7918378, 8266078, 18243101, 11418623, 23103943, 31387945, 9799097, 17145710, 11815609
4. IL7 (Interleukin-7): listed by Baccin 2019 (via LIANA), CellCall (via LIANA), CellTalkDB, ConnectomeDB2025, Guide to Pharmacology (via LIANA), HPMR (via LIANA), LRdb, NicheNet v1, NicheNet v2, OmniPath ligrecextra, Pavlicev 2017, Qiao 2014, Ramilowski 2015, connectomeDB2020, iTALK; secreted ligand; literature supported; stimulation; cytokine; PMID 11858939, 7522165, 9010926, 8128231, 8266077, 20089933, 11418623, 9371812, 17145710
5. IL9 (Interleukin-9): listed by Baccin 2019 (via LIANA), CellCall (via LIANA), CellTalkDB, ConnectomeDB2025, Guide to Pharmacology (via LIANA), HPMR (via LIANA), Kirouac 2010 (via LIANA), LRdb, NicheNet v1, NicheNet v2, OmniPath ligrecextra, Pavlicev 2017, Ramilowski 2015, connectomeDB2020, iTALK; secreted ligand; inferred from the human pair; literature supported; stimulation; cytokine; PMID 9535918, 7718508, 11418623
6. IL21 (Interleukin-21): listed by Baccin 2019 (via LIANA), CellCall (via LIANA), CellTalkDB, ConnectomeDB2025, Guide to Pharmacology (via LIANA), HPMR (via LIANA), LRdb, NicheNet v1, NicheNet v2, OmniPath ligrecextra, Qiao 2014, Ramilowski 2015, connectomeDB2020, iTALK; secreted ligand; literature supported; stimulation; cytokine; PMID 11418623, 37339051
7. IL13 (Interleukin-13): listed by Baccin 2019 (via LIANA), CellCall (via LIANA), CellTalkDB, ConnectomeDB2025, LIANA consensus, NicheNet v1, NicheNet v2, OmniPath ligrecextra, Pavlicev 2017, Ramilowski 2015, connectomeDB2020, iTALK; secreted ligand; literature supported; cytokine; PMID 8920992
8. ICAM1 (Intercellular adhesion molecule 1): listed by CellTalkDB, Cellinker (via LIANA), LIANA consensus, LRdb, NicheNet v1, NicheNet v2, OmniPath ligrecextra, Ramilowski 2015, iTALK; literature supported; predicted; PMID 1976256, 16189514
9. IL1RN (Interleukin-1 receptor antagonist protein): listed by Guide to Pharmacology (via LIANA), OmniPath ligrecextra; inhibition
10. CADM3 (Cell adhesion molecule 3): listed by NicheNet v2
11. L-Fucose: listed by MetaLinksDB; metabolite binding; score 800
12. PIK3CB (Phosphatidylinositol 4,5-bisphosphate 3-kinase catalytic subunit beta isoform): listed by NicheNet v1; predicted
13. Polyethylene glycol: listed by MetaLinksDB; metabolite binding; score 800
14. Sulfate: listed by MetaLinksDB; metabolite binding; score 800